RHEA:11092: glycerol-3-phosphate dehydrogenase (NAD(+)) (part 2 of 4)

- Corynebacterium aurimucosum (strain ATCC 700975 / DSM 44827 / CIP 107346 / CN-1) (Corynebacterium nigricans): gpsA, Glycerol-3-phosphate dehydrogenase [NAD(P)+] (C3PFZ8; physiological direction right-to-left; by sequence model)
- Corynebacterium diphtheriae (strain ATCC 700971 / NCTC 13129 / Biotype gravis): gpsA, Glycerol-3-phosphate dehydrogenase [NAD(P)+] (P61738; physiological direction right-to-left; by sequence model)
- Corynebacterium efficiens (strain DSM 44549 / YS-314 / AJ 12310 / JCM 11189 / NBRC 100395): gpsA, Glycerol-3-phosphate dehydrogenase [NAD(P)+] (Q8FPR0; physiological direction right-to-left; by sequence model)
- Corynebacterium glutamicum (strain ATCC 13032 / DSM 20300 / JCM 1318 / BCRC 11384 / CCUG 27702 / LMG 3730 / NBRC 12168 / NCIMB 10025 / NRRL B-2784 / 534): gpsA, Glycerol-3-phosphate dehydrogenase [NAD(P)+] (Q8NQV3; physiological direction right-to-left; by sequence model)
- Corynebacterium glutamicum (strain R): gpsA, Glycerol-3-phosphate dehydrogenase [NAD(P)+] (A4QDT3; physiological direction right-to-left; by sequence model)
- Corynebacterium jeikeium (strain K411): gpsA, Glycerol-3-phosphate dehydrogenase [NAD(P)+] (Q4JUX5; physiological direction right-to-left; by sequence model)
- Corynebacterium kroppenstedtii (strain DSM 44385 / JCM 11950 / CIP 105744 / CCUG 35717): gpsA, Glycerol-3-phosphate dehydrogenase [NAD(P)+] (C4LJE8; physiological direction right-to-left; by sequence model)
- Corynebacterium urealyticum (strain ATCC 43042 / DSM 7109): gpsA, Glycerol-3-phosphate dehydrogenase [NAD(P)+] (B1VG48; physiological direction right-to-left; by sequence model)
- Coxiella burnetii (strain CbuG_Q212) (Coxiella burnetii (strain Q212)): gpsA, Glycerol-3-phosphate dehydrogenase [NAD(P)+] (B6IYY5; physiological direction right-to-left; by sequence model)
- Coxiella burnetii (strain CbuK_Q154) (Coxiella burnetii (strain Q154)): gpsA, Glycerol-3-phosphate dehydrogenase [NAD(P)+] (B6J4L3; physiological direction right-to-left; by sequence model)
- Coxiella burnetii (strain Dugway 5J108-111): gpsA, Glycerol-3-phosphate dehydrogenase [NAD(P)+] (A9KF85; physiological direction right-to-left; by sequence model)
- Coxiella burnetii (strain RSA 331 / Henzerling II): gpsA, Glycerol-3-phosphate dehydrogenase [NAD(P)+] (A9N956; physiological direction right-to-left; by sequence model)
- Coxiella burnetii (strain RSA 493 / Nine Mile phase I): gpsA, Glycerol-3-phosphate dehydrogenase [NAD(P)+] (Q83BJ0; physiological direction right-to-left; by sequence model)
- Cronobacter sakazakii (strain ATCC BAA-894) (Enterobacter sakazakii): gpsA, Glycerol-3-phosphate dehydrogenase [NAD(P)+] (A7MQ75; physiological direction right-to-left; by sequence model)
- Cuphea lanceolata (Cigar flower): GPDH, Glycerol-3-phosphate dehydrogenase [NAD(+)] (P52425)
- Cupriavidus metallidurans (strain ATCC 43123 / DSM 2839 / NBRC 102507 / CH34) (Ralstonia metallidurans): gpsA, Glycerol-3-phosphate dehydrogenase [NAD(P)+] (Q1LRT5; physiological direction right-to-left; by sequence model)
- Cupriavidus necator (strain ATCC 17699 / DSM 428 / KCTC 22496 / NCIMB 10442 / H16 / Stanier 337) (Ralstonia eutropha): gpsA, Glycerol-3-phosphate dehydrogenase [NAD(P)+] (Q0KET4; physiological direction right-to-left; by sequence model)
- Cupriavidus pinatubonensis (strain JMP 134 / LMG 1197) (Cupriavidus necator (strain JMP 134)): gpsA, Glycerol-3-phosphate dehydrogenase [NAD(P)+] (Q476J3; physiological direction right-to-left; by sequence model)
- Cupriavidus taiwanensis (strain DSM 17343 / BCRC 17206 / CCUG 44338 / CIP 107171 / LMG 19424 / R1) (Ralstonia taiwanensis (strain LMG 19424)): gpsA, Glycerol-3-phosphate dehydrogenase [NAD(P)+] (B2AGQ1; physiological direction right-to-left; by sequence model)
- Danio rerio (Zebrafish) (Brachydanio rerio): gpd1l, Glycerol-3-phosphate dehydrogenase 1-like protein (Q5XIZ6; physiological direction left-to-right; by similarity)
- Dechloromonas aromatica (strain RCB): gpsA, Glycerol-3-phosphate dehydrogenase [NAD(P)+] (Q47IF9; physiological direction right-to-left; by sequence model)
- Dehalococcoides mccartyi (strain ATCC BAA-2100 / JCM 16839 / KCTC 5957 / BAV1): gpsA, Glycerol-3-phosphate dehydrogenase [NAD(P)+] (A5FPU2; physiological direction right-to-left; by sequence model)
- Dehalococcoides mccartyi (strain ATCC BAA-2266 / KCTC 15142 / 195) (Dehalococcoides ethenogenes (strain 195)): gpsA, Glycerol-3-phosphate dehydrogenase [NAD(P)+] (Q3Z6P3; physiological direction right-to-left; by sequence model)
- Dehalococcoides mccartyi (strain CBDB1): gpsA, Glycerol-3-phosphate dehydrogenase [NAD(P)+] (Q3ZYV3; physiological direction right-to-left; by sequence model)
- Deinococcus geothermalis (strain DSM 11300 / CIP 105573 / AG-3a): gpsA, Glycerol-3-phosphate dehydrogenase [NAD(P)+] (Q1IWP7; physiological direction right-to-left; by sequence model)
- Deinococcus radiodurans (strain ATCC 13939 / DSM 20539 / JCM 16871 / CCUG 27074 / LMG 4051 / NBRC 15346 / NCIMB 9279 / VKM B-1422 / R1): gpsA, Glycerol-3-phosphate dehydrogenase [NAD(P)+] (Q9RR76; physiological direction right-to-left; by sequence model)
- Delftia acidovorans (strain DSM 14801 / SPH-1): gpsA, Glycerol-3-phosphate dehydrogenase [NAD(P)+] (A9BUZ7; physiological direction right-to-left; by sequence model)
- Desulfitobacterium hafniense (strain Y51): gpsA, Glycerol-3-phosphate dehydrogenase [NAD(P)+] (Q24VA4; physiological direction right-to-left; by sequence model)
- Desulforamulus reducens (strain ATCC BAA-1160 / DSM 100696 / MI-1) (Desulfotomaculum reducens): gpsA, Glycerol-3-phosphate dehydrogenase [NAD(P)+] (A4J3P3; physiological direction right-to-left; by sequence model)
- Desulfotalea psychrophila (strain LSv54 / DSM 12343): gpsA, Glycerol-3-phosphate dehydrogenase [NAD(P)+] (Q6AQJ3; physiological direction right-to-left; by sequence model)
- Desulfovibrio desulfuricans (strain ATCC 27774 / DSM 6949 / MB): gpsA, Glycerol-3-phosphate dehydrogenase [NAD(P)+] (B8J2B6; physiological direction right-to-left; by sequence model)
- Dictyoglomus thermophilum (strain ATCC 35947 / DSM 3960 / H-6-12): gpsA, Glycerol-3-phosphate dehydrogenase [NAD(P)+] (B5YEC5; physiological direction right-to-left; by sequence model)
- Drosophila americana (Fruit fly): Gpdh1, Glycerol-3-phosphate dehydrogenase [NAD(+)], cytoplasmic (Q27556)
- Drosophila ezoana (Fruit fly): Gpdh1, Glycerol-3-phosphate dehydrogenase [NAD(+)], cytoplasmic (Q27567)
- Drosophila kanekoi (Fruit fly): Gpdh1, Glycerol-3-phosphate dehydrogenase [NAD(+)], cytoplasmic (O97463)
- Drosophila melanogaster (Fruit fly): Gpdh1, Glycerol-3-phosphate dehydrogenase [NAD(+)], cytoplasmic (P13706)
- Drosophila virilis (Fruit fly): Gpdh1, Glycerol-3-phosphate dehydrogenase [NAD(+)], cytoplasmic (P07735)
- Ectopseudomonas mendocina (strain ymp) (Pseudomonas mendocina): gpsA, Glycerol-3-phosphate dehydrogenase [NAD(P)+] (A4XV57; physiological direction right-to-left; by sequence model)
- Edwardsiella ictaluri (strain 93-146): gpsA, Glycerol-3-phosphate dehydrogenase [NAD(P)+] (C5BC33; physiological direction right-to-left; by sequence model)
- Ehrlichia canis (strain Jake): gpsA, Glycerol-3-phosphate dehydrogenase [NAD(P)+] (Q3YRF6; physiological direction right-to-left; by sequence model)
- Ehrlichia chaffeensis (strain ATCC CRL-10679 / Arkansas): gpsA, Glycerol-3-phosphate dehydrogenase [NAD(P)+] (Q2GHC3; physiological direction right-to-left; by sequence model)
- Ehrlichia ruminantium (Cowdria ruminantium): gpsA, Glycerol-3-phosphate dehydrogenase [NAD(P)+] (Q93FR9; physiological direction right-to-left; by sequence model)
- Ehrlichia ruminantium (strain Gardel): gpsA, Glycerol-3-phosphate dehydrogenase [NAD(P)+] (Q5FG15; physiological direction right-to-left; by sequence model)
- Ehrlichia ruminantium (strain Welgevonden): gpsA, Glycerol-3-phosphate dehydrogenase [NAD(P)+] (Q5HAM0; physiological direction right-to-left; by sequence model)
- Ehrlichia sennetsu (strain ATCC VR-367 / Miyayama) (Neorickettsia sennetsu): gpsA, Glycerol-3-phosphate dehydrogenase [NAD(P)+] (Q2GEH4; physiological direction right-to-left; by sequence model)
- Enterobacter sp. (strain 638): gpsA, Glycerol-3-phosphate dehydrogenase [NAD(P)+] (A4W537; physiological direction right-to-left; by sequence model)
- Enterococcus faecalis (strain ATCC 700802 / V583): gpsA, Glycerol-3-phosphate dehydrogenase [NAD(P)+] (Q834C1; physiological direction right-to-left; by sequence model)
- Eremothecium gossypii (strain ATCC 10895 / CBS 109.51 / FGSC 9923 / NRRL Y-1056) (Yeast) (Ashbya gossypii): GPD, Glycerol-3-phosphate dehydrogenase [NAD(+)] (Q759G5)
- Erwinia tasmaniensis (strain DSM 17950 / CFBP 7177 / CIP 109463 / NCPPB 4357 / Et1/99): gpsA, Glycerol-3-phosphate dehydrogenase [NAD(P)+] (B2VL53; physiological direction right-to-left; by sequence model)
- Erythrobacter litoralis (strain HTCC2594): gpsA, Glycerol-3-phosphate dehydrogenase [NAD(P)+] (Q2N8R6; physiological direction right-to-left; by sequence model)
- Escherichia coli (strain 55989 / EAEC): gpsA, Glycerol-3-phosphate dehydrogenase [NAD(P)+] (B7L734; physiological direction right-to-left; by sequence model)
- Escherichia coli (strain ATCC 8739 / DSM 1576 / NBRC 3972 / NCIMB 8545 / WDCM 00012 / Crooks): gpsA, Glycerol-3-phosphate dehydrogenase [NAD(P)+] (B1IZI2; physiological direction right-to-left; by sequence model)
- Escherichia coli (strain K12 / DH10B): gpsA, Glycerol-3-phosphate dehydrogenase [NAD(P)+] (B1X942; physiological direction right-to-left; by sequence model)
- Escherichia coli (strain K12 / MC4100 / BW2952): gpsA, Glycerol-3-phosphate dehydrogenase [NAD(P)+] (C4ZXK0; physiological direction right-to-left; by sequence model)
- Escherichia coli (strain SE11): gpsA, Glycerol-3-phosphate dehydrogenase [NAD(P)+] (B6I3I7; physiological direction right-to-left; by sequence model)
- Escherichia coli (strain SMS-3-5 / SECEC): gpsA, Glycerol-3-phosphate dehydrogenase [NAD(P)+] (B1LK47; physiological direction right-to-left; by sequence model)
- Escherichia coli (strain UTI89 / UPEC): gpsA, Glycerol-3-phosphate dehydrogenase [NAD(P)+] (Q1R4Y7; physiological direction right-to-left; by sequence model)
- Escherichia coli O127:H6 (strain E2348/69 / EPEC): gpsA, Glycerol-3-phosphate dehydrogenase [NAD(P)+] (B7ULG4; physiological direction right-to-left; by sequence model)
- Escherichia coli O139:H28 (strain E24377A / ETEC): gpsA, Glycerol-3-phosphate dehydrogenase [NAD(P)+] (A7ZTG2; physiological direction right-to-left; by sequence model)
- Escherichia coli O157:H7: gpsA, Glycerol-3-phosphate dehydrogenase [NAD(P)+] (P0A6S9; physiological direction right-to-left; by sequence model)
- Escherichia coli O157:H7 (strain EC4115 / EHEC): gpsA, Glycerol-3-phosphate dehydrogenase [NAD(P)+] (B5YWB0; physiological direction right-to-left; by sequence model)
- Escherichia coli O17:K52:H18 (strain UMN026 / ExPEC): gpsA, Glycerol-3-phosphate dehydrogenase [NAD(P)+] (B7NER5; physiological direction right-to-left; by sequence model)
- Escherichia coli O1:K1 / APEC: gpsA, Glycerol-3-phosphate dehydrogenase [NAD(P)+] (A1AHE5; physiological direction right-to-left; by sequence model)
- Escherichia coli O45:K1 (strain S88 / ExPEC): gpsA, Glycerol-3-phosphate dehydrogenase [NAD(P)+] (B7MFH2; physiological direction right-to-left; by sequence model)
- Escherichia coli O6:H1 (strain CFT073 / ATCC 700928 / UPEC): gpsA, Glycerol-3-phosphate dehydrogenase [NAD(P)+] (P0A6S8; physiological direction right-to-left; by sequence model)
- Escherichia coli O6:K15:H31 (strain 536 / UPEC): gpsA, Glycerol-3-phosphate dehydrogenase [NAD(P)+] (Q0TBJ8; physiological direction right-to-left; by sequence model)
- Escherichia coli O7:K1 (strain IAI39 / ExPEC): gpsA, Glycerol-3-phosphate dehydrogenase [NAD(P)+] (B7NPB7; physiological direction right-to-left; by sequence model)
- Escherichia coli O8 (strain IAI1): gpsA, Glycerol-3-phosphate dehydrogenase [NAD(P)+] (B7M495; physiological direction right-to-left; by sequence model)
- Escherichia coli O81 (strain ED1a): gpsA, Glycerol-3-phosphate dehydrogenase [NAD(P)+] (B7N254; physiological direction right-to-left; by sequence model)
- Escherichia coli O9:H4 (strain HS): gpsA, Glycerol-3-phosphate dehydrogenase [NAD(P)+] (A8A673; physiological direction right-to-left; by sequence model)
- Escherichia fergusonii (strain ATCC 35469 / DSM 13698 / CCUG 18766 / IAM 14443 / JCM 21226 / LMG 7866 / NBRC 102419 / NCTC 12128 / CDC 0568-73): gpsA, Glycerol-3-phosphate dehydrogenase [NAD(P)+] (B7LTL5; physiological direction right-to-left; by sequence model)
- Exiguobacterium sp. (strain ATCC BAA-1283 / AT1b): gpsA, Glycerol-3-phosphate dehydrogenase [NAD(P)+] (C4L6M4; physiological direction right-to-left; by sequence model)
- Francisella philomiragia subsp. philomiragia (strain ATCC 25017 / CCUG 19701 / FSC 153 / O#319-036): gpsA, Glycerol-3-phosphate dehydrogenase [NAD(P)+] (B0U030; physiological direction right-to-left; by sequence model)
- Francisella tularensis subsp. holarctica (strain FTNF002-00 / FTA): gpsA, Glycerol-3-phosphate dehydrogenase [NAD(P)+] (A7NA69; physiological direction right-to-left; by sequence model)
- Francisella tularensis subsp. holarctica (strain LVS): gpsA, Glycerol-3-phosphate dehydrogenase [NAD(P)+] (Q2A554; physiological direction right-to-left; by sequence model)
- Francisella tularensis subsp. holarctica (strain OSU18): gpsA, Glycerol-3-phosphate dehydrogenase [NAD(P)+] (Q0BNG9; physiological direction right-to-left; by sequence model)
- Francisella tularensis subsp. mediasiatica (strain FSC147): gpsA, Glycerol-3-phosphate dehydrogenase [NAD(P)+] (B2SF49; physiological direction right-to-left; by sequence model)
- Francisella tularensis subsp. novicida (strain ATCC 15482 / CCUG 33449 / U112): gpsA, Glycerol-3-phosphate dehydrogenase [NAD(P)+] (A0Q4Y5; physiological direction right-to-left; by sequence model)
- Francisella tularensis subsp. tularensis (strain FSC 198): gpsA, Glycerol-3-phosphate dehydrogenase [NAD(P)+] (Q14HX3; physiological direction right-to-left; by sequence model)
- Francisella tularensis subsp. tularensis (strain SCHU S4 / Schu 4): gpsA, Glycerol-3-phosphate dehydrogenase [NAD(P)+] (Q5NGH1; physiological direction right-to-left; by sequence model)
- Francisella tularensis subsp. tularensis (strain WY96-3418): gpsA, Glycerol-3-phosphate dehydrogenase [NAD(P)+] (A4IYT2; physiological direction right-to-left; by sequence model)
- Frankia casuarinae (strain DSM 45818 / CECT 9043 / HFP020203 / CcI3): gpsA, Glycerol-3-phosphate dehydrogenase [NAD(P)+] (Q2J6X6; physiological direction right-to-left; by sequence model)
- Fusobacterium nucleatum subsp. nucleatum (strain ATCC 25586 / DSM 15643 / BCRC 10681 / CIP 101130 / JCM 8532 / KCTC 2640 / LMG 13131 / VPI 4355): gpsA, Glycerol-3-phosphate dehydrogenase [NAD(P)+] (Q8RF18; physiological direction right-to-left; by sequence model)
- Geobacillus kaustophilus (strain HTA426): gpsA, Glycerol-3-phosphate dehydrogenase [NAD(P)+] (Q5KXT1; physiological direction right-to-left; by sequence model)
- Geobacillus thermodenitrificans (strain NG80-2): gpsA, Glycerol-3-phosphate dehydrogenase [NAD(P)+] (A4IQA1; physiological direction right-to-left; by sequence model)
- Geobacter metallireducens (strain ATCC 53774 / DSM 7210 / GS-15): gpsA, Glycerol-3-phosphate dehydrogenase [NAD(P)+] (Q39ZR6; physiological direction right-to-left; by sequence model)
- Geobacter sp. (strain M21): gpsA, Glycerol-3-phosphate dehydrogenase [NAD(P)+] (C6E7R1; physiological direction right-to-left; by sequence model)
- Geobacter sulfurreducens (strain ATCC 51573 / DSM 12127 / PCA): gpsA, Glycerol-3-phosphate dehydrogenase [NAD(P)+] (P61740; physiological direction right-to-left; by sequence model)
- Glaesserella parasuis serovar 5 (strain SH0165) (Haemophilus parasuis): gpsA, Glycerol-3-phosphate dehydrogenase [NAD(P)+] (B8F6W7; physiological direction right-to-left; by sequence model)
- Gloeobacter violaceus (strain ATCC 29082 / PCC 7421): gpsA, Glycerol-3-phosphate dehydrogenase [NAD(P)+] (Q7NF59; physiological direction right-to-left; by sequence model)
- Gluconobacter oxydans (strain 621H) (Gluconobacter suboxydans): gpsA, Glycerol-3-phosphate dehydrogenase [NAD(P)+] (Q5FPS8; physiological direction right-to-left; by sequence model)
- Haemophilus ducreyi (strain 35000HP / ATCC 700724): gpsA, Glycerol-3-phosphate dehydrogenase [NAD(P)+] (Q7VNA0; physiological direction right-to-left; by sequence model)
- Haemophilus influenzae (strain 86-028NP): gpsA, Glycerol-3-phosphate dehydrogenase [NAD(P)+] (Q4QMJ1; physiological direction right-to-left; by sequence model)
- Haemophilus influenzae (strain ATCC 51907 / DSM 11121 / KW20 / Rd): gpsA, Glycerol-3-phosphate dehydrogenase [NAD(P)+] (P43798; physiological direction right-to-left; by sequence model)
- Haemophilus influenzae (strain PittEE): gpsA, Glycerol-3-phosphate dehydrogenase [NAD(P)+] (A5UAS0; physiological direction right-to-left; by sequence model)
- Hahella chejuensis (strain KCTC 2396): gpsA, Glycerol-3-phosphate dehydrogenase [NAD(P)+] (Q2SIH7; physiological direction right-to-left; by sequence model)
- Halalkalibacterium halodurans (strain ATCC BAA-125 / DSM 18197 / FERM 7344 / JCM 9153 / C-125) (Bacillus halodurans): gpsA, Glycerol-3-phosphate dehydrogenase [NAD(P)+] (Q9KCD2; physiological direction right-to-left; by sequence model)
- Halorhodospira halophila (strain DSM 244 / SL1) (Ectothiorhodospira halophila (strain DSM 244 / SL1)): gpsA, Glycerol-3-phosphate dehydrogenase [NAD(P)+] (A1WWC7; physiological direction right-to-left; by sequence model)
- Halothermothrix orenii (strain H 168 / OCM 544 / DSM 9562): gpsA, Glycerol-3-phosphate dehydrogenase [NAD(P)+] (B8CWZ1; physiological direction right-to-left; by sequence model)
- Helicobacter acinonychis (strain Sheeba): gpsA, Glycerol-3-phosphate dehydrogenase [NAD(P)+] (Q17X25; physiological direction right-to-left; by sequence model)
- Helicobacter hepaticus (strain ATCC 51449 / 3B1): gpsA, Glycerol-3-phosphate dehydrogenase [NAD(P)+] (Q7VI15; physiological direction right-to-left; by sequence model)
- Helicobacter pylori (strain ATCC 700392 / 26695) (Campylobacter pylori): gpsA, Glycerol-3-phosphate dehydrogenase [NAD(P)+] (O25614; physiological direction right-to-left; by sequence model)
- Helicobacter pylori (strain HPAG1): gpsA, Glycerol-3-phosphate dehydrogenase [NAD(P)+] (Q1CSR0; physiological direction right-to-left; by sequence model)
- Helicobacter pylori (strain J99 / ATCC 700824) (Campylobacter pylori J99): gpsA, Glycerol-3-phosphate dehydrogenase [NAD(P)+] (Q9ZKP0; physiological direction right-to-left; by sequence model)
- Helicobacter pylori (strain P12): gpsA, Glycerol-3-phosphate dehydrogenase [NAD(P)+] (B6JMI1; physiological direction right-to-left; by sequence model)
- Helicobacter pylori (strain Shi470): gpsA, Glycerol-3-phosphate dehydrogenase [NAD(P)+] (B2UUA7; physiological direction right-to-left; by sequence model)
- Herminiimonas arsenicoxydans: gpsA, Glycerol-3-phosphate dehydrogenase [NAD(P)+] (A4G993; physiological direction right-to-left; by sequence model)
- Hydrogenovibrio crunogenus (strain DSM 25203 / XCL-2) (Thiomicrospira crunogena): gpsA, Glycerol-3-phosphate dehydrogenase [NAD(P)+] (Q31E81; physiological direction right-to-left; by sequence model)
- Hyphomonas neptunium (strain ATCC 15444): gpsA, Glycerol-3-phosphate dehydrogenase [NAD(P)+] (Q0C3I7; physiological direction right-to-left; by sequence model)
- Idiomarina loihiensis (strain ATCC BAA-735 / DSM 15497 / L2-TR): gpsA, Glycerol-3-phosphate dehydrogenase [NAD(P)+] (Q5QZB8; physiological direction right-to-left; by sequence model)
- Jannaschia sp. (strain CCS1): gpsA, Glycerol-3-phosphate dehydrogenase [NAD(P)+] (Q28JW6; physiological direction right-to-left; by sequence model)
- Janthinobacterium sp. (strain Marseille) (Minibacterium massiliensis): gpsA, Glycerol-3-phosphate dehydrogenase [NAD(P)+] (A6T310; physiological direction right-to-left; by sequence model)
- Klebsiella pneumoniae subsp. pneumoniae (strain ATCC 700721 / MGH 78578): gpsA, Glycerol-3-phosphate dehydrogenase [NAD(P)+] (A6TFK3; physiological direction right-to-left; by sequence model)
- Klebsiella variicola (strain 342) (Klebsiella pneumoniae): gpsA, Glycerol-3-phosphate dehydrogenase [NAD(P)+] (B5XTJ2; physiological direction right-to-left; by sequence model)
- Koribacter versatilis (strain Ellin345): gpsA, Glycerol-3-phosphate dehydrogenase [NAD(P)+] (Q1IPR2; physiological direction right-to-left; by sequence model)
- Lachancea thermotolerans (Yeast) (Kluyveromyces thermotolerans): GPD, Glycerol-3-phosphate dehydrogenase [NAD(+)] (Q7ZA45)
- Lacticaseibacillus casei (strain BL23) (Lactobacillus casei): gpsA, Glycerol-3-phosphate dehydrogenase [NAD(P)+] (B3WCP6; physiological direction right-to-left; by sequence model)
- Lacticaseibacillus paracasei (strain ATCC 334 / BCRC 17002 / CCUG 31169 / CIP 107868 / KCTC 3260 / NRRL B-441) (Lactobacillus paracasei): gpsA, Glycerol-3-phosphate dehydrogenase [NAD(P)+] (Q03AM6; physiological direction right-to-left; by sequence model)
- Lactiplantibacillus plantarum (strain ATCC BAA-793 / NCIMB 8826 / WCFS1) (Lactobacillus plantarum): gpsA, Glycerol-3-phosphate dehydrogenase [NAD(P)+] (Q88YK1; physiological direction right-to-left; by sequence model)
- Lactobacillus acidophilus (strain ATCC 700396 / NCK56 / N2 / NCFM): gpsA, Glycerol-3-phosphate dehydrogenase [NAD(P)+] (Q5FL70; physiological direction right-to-left; by sequence model)
- Lactobacillus delbrueckii subsp. bulgaricus (strain ATCC 11842 / DSM 20081 / BCRC 10696 / JCM 1002 / NBRC 13953 / NCIMB 11778 / NCTC 12712 / WDCM 00102 / Lb 14): gpsA2, Glycerol-3-phosphate dehydrogenase [NAD(P)+] 2 (Q1G8H5; physiological direction right-to-left; by sequence model); gpsA1, Glycerol-3-phosphate dehydrogenase [NAD(P)+] 1 (Q93FD0; physiological direction right-to-left; by sequence model)
- Lactobacillus helveticus (strain DPC 4571): gpsA, Glycerol-3-phosphate dehydrogenase [NAD(P)+] (A8YUC9; physiological direction right-to-left; by sequence model)
- Lactobacillus johnsonii (strain CNCM I-12250 / La1 / NCC 533): gpsA, Glycerol-3-phosphate dehydrogenase [NAD(P)+] (P61741; physiological direction right-to-left; by sequence model)
- Lactococcus lactis subsp. cremoris (strain MG1363): gpsA, Glycerol-3-phosphate dehydrogenase [NAD(P)+] (A2RK98; physiological direction right-to-left; by sequence model)
- Lactococcus lactis subsp. cremoris (strain SK11): gpsA, Glycerol-3-phosphate dehydrogenase [NAD(P)+] (Q02YK1; physiological direction right-to-left; by sequence model)
- Lactococcus lactis subsp. lactis (strain IL1403) (Streptococcus lactis): gpsA, Glycerol-3-phosphate dehydrogenase [NAD(P)+] (Q9CFX6; physiological direction right-to-left; by sequence model)
- Latilactobacillus sakei subsp. sakei (strain 23K) (Lactobacillus sakei subsp. sakei): gpsA, Glycerol-3-phosphate dehydrogenase [NAD(P)+] (Q38YA9; physiological direction right-to-left; by sequence model)
- Lawsonia intracellularis (strain PHE/MN1-00): gpsA, Glycerol-3-phosphate dehydrogenase [NAD(P)+] (Q1MQ45; physiological direction right-to-left; by sequence model)
- Legionella pneumophila (strain Corby): gpsA, Glycerol-3-phosphate dehydrogenase [NAD(P)+] (A5IEA7; physiological direction right-to-left; by sequence model)
- Legionella pneumophila (strain Lens): gpsA, Glycerol-3-phosphate dehydrogenase [NAD(P)+] (Q5WUE0; physiological direction right-to-left; by sequence model)
- Legionella pneumophila (strain Paris): gpsA, Glycerol-3-phosphate dehydrogenase [NAD(P)+] (Q5X2Y0; physiological direction right-to-left; by sequence model)
- Legionella pneumophila subsp. pneumophila (strain Philadelphia 1 / ATCC 33152 / DSM 7513): gpsA, Glycerol-3-phosphate dehydrogenase [NAD(P)+] (Q5ZT56; physiological direction right-to-left; by sequence model)
- Leifsonia xyli subsp. xyli (strain CTCB07): gpsA, Glycerol-3-phosphate dehydrogenase [NAD(P)+] (Q6AFK3; physiological direction right-to-left; by sequence model)
- Leishmania major: GPD, Glycerol-3-phosphate dehydrogenase [NAD(+)], glycosomal (Q4QHG4)
- Leishmania mexicana: GPD, Glycerol-3-phosphate dehydrogenase [NAD(+)], glycosomal (P90551)
- Leptospira biflexa serovar Patoc (strain Patoc 1 / ATCC 23582 / Paris): gpsA, Glycerol-3-phosphate dehydrogenase [NAD(P)+] (B0SKD9; physiological direction right-to-left; by sequence model)
- Leptospira biflexa serovar Patoc (strain Patoc 1 / Ames): gpsA, Glycerol-3-phosphate dehydrogenase [NAD(P)+] (B0SAV3; physiological direction right-to-left; by sequence model)
- Leptospira borgpetersenii serovar Hardjo-bovis (strain JB197): gpsA, Glycerol-3-phosphate dehydrogenase [NAD(P)+] (Q04VF9; physiological direction right-to-left; by sequence model)
- Leptospira borgpetersenii serovar Hardjo-bovis (strain L550): gpsA, Glycerol-3-phosphate dehydrogenase [NAD(P)+] (Q04Y15; physiological direction right-to-left; by sequence model)
- Leptospira interrogans serogroup Icterohaemorrhagiae serovar Lai (strain 56601): gpsA, Glycerol-3-phosphate dehydrogenase [NAD(P)+] (Q8EZB6; physiological direction right-to-left; by sequence model)
- Leptospira interrogans serogroup Icterohaemorrhagiae serovar copenhageni (strain Fiocruz L1-130): gpsA, Glycerol-3-phosphate dehydrogenase [NAD(P)+] (P61742; physiological direction right-to-left; by sequence model)
- Leptothrix cholodnii (strain ATCC 51168 / LMG 8142 / SP-6) (Leptothrix discophora (strain SP-6)): gpsA, Glycerol-3-phosphate dehydrogenase [NAD(P)+] (B1Y6P0; physiological direction right-to-left; by sequence model)
- Leuconostoc citreum (strain KM20): gpsA, Glycerol-3-phosphate dehydrogenase [NAD(P)+] (B1MZX5; physiological direction right-to-left; by sequence model)
- Leuconostoc mesenteroides subsp. mesenteroides (strain ATCC 8293 / DSM 20343 / BCRC 11652 / CCM 1803 / JCM 6124 / NCDO 523 / NBRC 100496 / NCIMB 8023 / NCTC 12954 / NRRL B-1118 / 37Y): gpsA, Glycerol-3-phosphate dehydrogenase [NAD(P)+] (Q03YL0; physiological direction right-to-left; by sequence model)
- Levilactobacillus brevis (strain ATCC 367 / BCRC 12310 / CIP 105137 / JCM 1170 / LMG 11437 / NCIMB 947 / NCTC 947) (Lactobacillus brevis): gpsA, Glycerol-3-phosphate dehydrogenase [NAD(P)+] (Q03SN4; physiological direction right-to-left; by sequence model)
- Ligilactobacillus salivarius (strain UCC118) (Lactobacillus salivarius): gpsA, Glycerol-3-phosphate dehydrogenase [NAD(P)+] (Q1WV00; physiological direction right-to-left; by sequence model)
- Limosilactobacillus fermentum (strain NBRC 3956 / LMG 18251) (Lactobacillus fermentum): gpsA, Glycerol-3-phosphate dehydrogenase [NAD(P)+] (B2GAJ3; physiological direction right-to-left; by sequence model)
- Limosilactobacillus reuteri (strain DSM 20016) (Lactobacillus reuteri): gpsA, Glycerol-3-phosphate dehydrogenase [NAD(P)+] (A5VIG6; physiological direction right-to-left; by sequence model)
- Limosilactobacillus reuteri subsp. reuteri (strain JCM 1112) (Lactobacillus reuteri): gpsA, Glycerol-3-phosphate dehydrogenase [NAD(P)+] (B2G5Z4; physiological direction right-to-left; by sequence model)
- Listeria innocua serovar 6a (strain ATCC BAA-680 / CLIP 11262): gpsA, Glycerol-3-phosphate dehydrogenase [NAD(P)+] (Q92A72; physiological direction right-to-left; by sequence model)
- Listeria monocytogenes serotype 4a (strain HCC23): gpsA, Glycerol-3-phosphate dehydrogenase [NAD(P)+] (B8DBZ0; physiological direction right-to-left; by sequence model)
- Listeria monocytogenes serotype 4b (strain CLIP80459): gpsA, Glycerol-3-phosphate dehydrogenase [NAD(P)+] (C1KWN6; physiological direction right-to-left; by sequence model)
- Listeria monocytogenes serotype 4b (strain F2365): gpsA, Glycerol-3-phosphate dehydrogenase [NAD(P)+] (Q71Y79; physiological direction right-to-left; by sequence model)
- Listeria monocytogenes serovar 1/2a (strain ATCC BAA-679 / EGD-e): gpsA, Glycerol-3-phosphate dehydrogenase [NAD(P)+] (Q8Y5W9; physiological direction right-to-left; by sequence model)
- Listeria welshimeri serovar 6b (strain ATCC 35897 / DSM 20650 / CCUG 15529 / CIP 8149 / NCTC 11857 / SLCC 5334 / V8): gpsA, Glycerol-3-phosphate dehydrogenase [NAD(P)+] (A0AK48; physiological direction right-to-left; by sequence model)
- Lysinibacillus sphaericus (strain C3-41): gpsA, Glycerol-3-phosphate dehydrogenase [NAD(P)+] (B1HT97; physiological direction right-to-left; by sequence model)
- Macrococcoides caseolyticum (strain JCSC5402) (Macrococcus caseolyticus): gpsA, Glycerol-3-phosphate dehydrogenase [NAD(P)+] (B9E6L4; physiological direction right-to-left; by sequence model)
